Relations of Homo sapiens MIR586 in Comparative Toxicogenomics Database, through Pathway Commons

MIR586 is affected by chromium(6+) [PMID 35101437]; tunicamycin [PMID 29453283]; zoledronic acid [PMID 24714768].